Drugs targeting major pathways and receptors in the pathophysiology of pSS and PBC
Common pathological mechanisms and therapeutic strategies in primary Sjogren’s syndrome and primary biliary cholangitis: from tissue immune microenvironment to targeted therapy. Keying Ye, et al. Front Immunol. 2025;16(NA). PMC12515855, F2

Drugs targeting major pathways and receptors in the pathophysiology of pSS and PBC. The interaction between T and B cells is a crucial event in the pathogenesis of pSS and PBC. Therapeutic agents that act on lymphocyte surface receptors or related signaling pathways can attenuate immune-mediated attacks against self-antigens, thereby providing clinical benefit. Cytokines such as ILs, IFNs, and TNFs activate the JAK/STAT and PPAR pathways, driving lymphocyte survival, differentiation, and antibody production. JAK inhibitors and PPAR agonists suppress aberrant lymphocyte proliferation and differentiation while improving tissue lipid metabolism. The mTOR pathway regulates protein synthesis, cellular metabolism, and growth; its inhibition suppresses Tfh cell differentiation, restores the Tfr/Tfh balance, and alleviates tissue inflammation. Interleukin inhibitors modulate T-cell subset function, dampen hyperactive immune responses, and restore immune homeostasis, thereby mitigating autoimmune injury in conditions such as pSS and PBC. Additional therapeutic targets include co-stimulatory molecules. By blocking CD80/CD86 binding to CD28 on T cells, agents prevent co-stimulatory signaling, thereby limiting T-cell activation, proliferation, and cytokine secretion. The CD40/CD40L axis contributes to sustained immune activation and antibody production, processes central to germinal center formation. Targeting ICOSL reduces both B-cell and Th17 cell activation. BAFF and APRIL act synergistically to promote B-cell survival, proliferation, and activation, regulate peripheral B-cell homeostasis, and maintain humoral immunity. Inhibition of BAFF signaling effectively suppresses B-cell activation and autoantibody production. Anti-CD20 therapies enhance cytotoxic responses against B lymphocytes, resulting in their depletion. Finally, CAR-T cell therapy, by engineering autologous T cells to recognize and eliminate B cells, represents an innovative approach to reducing B-cell numbers and suppressing their pathogenic activity. pSS, primary Sjogren’s syndrome; PBC, primary biliary cholangitis; JAK/STAT, Janus kinase-signal transducer and activator of transcription; PPAR, peroxisome proliferator-activated receptor; mTOR, mechanistic target of rapamycin; Tfr, follicular regulatory T cells; Tfh, T follicular helper; CD, cluster of differentiation; ICOSL, inducible T-cell co-stimulator ligand; Th, T helper; BAFF, B-cell activating factor; APRIL, a proliferation-inducing ligand; CAR-T, Chimeric Antigen Receptor T-cell

Automatic matches of the figure's words to Homo sapiens gene names (unchecked): JAK1, CD86, CD80
